Pathway figure: Molecular and cellular mechanisms for zoledronic acid-loaded magnesium-strontium alloys to inhibit giant cell tumors of bone
Paper: Molecular and cellular mechanisms for zoledronic acid-loaded magnesium-strontium alloys to inhibit giant cell tumors of bone. Mei Li, et al. Acta Biomater. 2018 Sep 1;77:365-379. PMC6310474, F2

Caption: Coating of ZA-loaded CaP on Mg-based alloys that can serve as a potential implant to repair the defects after the GCTB tumor removal (top) and the possible signaling pathway (bottom) for the alloys to cause GCTB cell death and inhibit GCTB cell growth.
